Diphyllin (cpd07445) in ModelSEED biochemistry

formula C21H16O7, charge 0, mass 380.0; SMILES COc1cc2c(O)c3c(c(-c4ccc5c(c4)OCO5)c2cc1OC)C(=O)OC3; InChIKey VMEJANRODATDOF-UHFFFAOYSA-N

KEGG C10559; MetaCyc CPD-13456

Formed in:
- NADPH + O2 + H+ + Justicidin B => H2O + NADP + Diphyllin (rxn22908, EC 1.14.13.-)
- O2 + Justicidin B + Reduced flavin <=> H2O + H+ + Diphyllin + Flavin (rxn45124)